Linoleic acid metabolism in Acinetobacter baumannii ATCC 19606 = CIP 70.34 = JCM 6841
Subsystem of Curated model of A. baumannii ATCC 19606 (BioModels MODEL2406250008), a genome-scale metabolic model of Acinetobacter baumannii ATCC 19606 = CIP 70.34 = JCM 6841. It holds 1 reaction and 1 gene.

reaction | equation | compartment | EC | gene rule | PMID
R07064: phosphatidylcholine 2-acylhydrolase | H2O + Phosphatidylcholine <=> Linoleate + 1-Acyl-sn-glycero-3-phosphocholine | cytoplasm | 3.1.1.4 | PROKKA_02383 | -